DUMP biosynthesis in Pyrobaculum islandicum (strain DSM 4184 / JCM 9189 / GEO3)

Class: Pyrimidine metabolism

Sub-pathway: dUMP from dCTP (dUTP route)
Step 1 of 2: dCTP deaminase, gene dcd (Pisl_1825), UniProt A1RVJ1, EC 3.5.4.13
  dCTP + H2O + H(+) = dUTP + NH4(+) [RHEA:22680]
  Evidence for the pathway: by sequence model
